Regulon: HgtR regulon
Species: Geobacter sulfurreducens PCA
Database: CollecTF
Regulator gene: Q747A3

Repressed targets (18):
- GSU1106: site TTGTATACAGTATAC at NC_002939.5:1191976-1191990, Beta-gal reporter assay, DNAse footprinting, EMSA, Visual sequence inspection, PMID 19939938; site AAATTGTATACAGTATACTAAA at NC_002939.5:1191973-1191994, EMSA, Multiple sequence alignment (MSA), Primer Extension assay, PMID 19939938
- GSU0112: site GATTTGTATACTGTATACAAAA at NC_002939.5:123504-123525, EMSA, Multiple sequence alignment (MSA), Primer Extension assay, PMID 19939938
- GSU0338: site AAATTGTATACAGTATACGCAA at NC_002939.5:367756-367777, EMSA, Multiple sequence alignment (MSA), Primer Extension assay, PMID 19939938
- GSU3370: site TCCCTGTATACTGTATACAATA at NC_002939.5:3704540-3704561, EMSA, Multiple sequence alignment (MSA), Primer Extension assay, PMID 19939938; site TTATTGTATACAGTATACAGGG at NC_002939.5:3704539-3704560, Multiple sequence alignment (MSA), Primer Extension assay, PMID 19939938
- GSU1660: site AAATTGTATACAGTATCCATTT at NC_002939.5:1822570-1822591, Multiple sequence alignment (MSA), Primer Extension assay, PMID 19939938
- GSU1465: site CTTTTGTATACTGTATACAAAC at NC_002939.5:1606340-1606361, Multiple sequence alignment (MSA), Primer Extension assay, PMID 19939938
Operon GSU1467 to GSU1470
  - GSU1467: site AAGTTGTATACAGTATGTGCTA at NC_002939.5:1609869-1609890, Multiple sequence alignment (MSA), Primer Extension assay, PMID 19939938
  - GSU1468
  - GSU1469
  - GSU1470
- GSU0490: site ATGCAGTATACTGTATGCGAAA at NC_002939.5:521302-521323, Multiple sequence alignment (MSA), Primer Extension assay, PMID 19939938
Operon GSU1176 to GSU1178
  - GSU1176: site GTTTAGTATACAGTATACAGTA at NC_002939.5:1281610-1281631, Multiple sequence alignment (MSA), Primer Extension assay, PMID 19939938
  - GSU1177
  - GSU1178
- GSU0994: site CCGCCGTATACTGTATACACTT at NC_002939.5:1076352-1076373, Multiple sequence alignment (MSA), Primer Extension assay, PMID 19939938
- GSU0385: site AGATTGTATACAGTATGCGATC at NC_002939.5:417289-417310, Multiple sequence alignment (MSA), Primer Extension assay, PMID 19939938
Operon GSU0510 to GSU0509
  - GSU0510: site ATAGTGCATACTGTATACACTT at NC_002939.5:544291-544312, Multiple sequence alignment (MSA), Primer Extension assay, PMID 19939938
  - GSU0509
